NAT9 (Homo sapiens): relations recorded in Comparative Toxicogenomics Database
Pathway Commons computed the links between genes from records about chemicals. Many just mean that two genes share a chemical or a treatment in the cited papers.

NAT9 has its expression controlled by INS [PMID 28628672].
NAT9 is affected by 2,3,7,8-tetrachlorodibenzodioxine [PMID 23152189]; 3-isobutyl-1-methyl-7H-xanthine [PMID 28628672]; CGP 52608 [PMID 28238834]; N(alpha)-methyl-L-tryptophan [PMID 31054353]; Resveratrol [PMID 23557933]; acrylamide [PMID 32763439]; afimoxifene [PMID 16849584]; bisphenol A [PMID 30903817]; bisphenol F [PMID 28628672]; cadmium atom [PMID 35301059]; cyclosporin A [PMID 20106945, 25562108]; dexamethasone [PMID 28628672]; doxorubicin [PMID 29803840]; ethanol [PMID 29432896]; indometacin [PMID 28628672]; perfluorononanoic acid [PMID 32588087]; quercetin [PMID 21632981].
NAT9 is in a complex with RORA.